FAM30C (Homo sapiens): relations recorded in Comparative Toxicogenomics Database

FAM30C is affected by aflatoxin B1 [PMID 30157460].